MNXR192486: reaction in the MetaNetX namespace

Reaction: (2E)-3-(4-hydroxyphenyl)-2-isocyanoprop-2-enoate + O2 = (2E)-3-(3,4-dioxocyclohexa-1,5-dien-1-yl)-2-isocyanoprop-2-enoate + H2O
Mass and charge balanced.
Compounds:
- (2E)-3-(4-hydroxyphenyl)-2-isocyanoprop-2-enoate (MNXM1108581; chebi:140648), C10H6NO3, charge -1, SMILES [C-]#[N+]/C(=C/C1=CC=C(O)C=C1)C(=O)[O-]
- O2 (MNXM735438; chebi:15379), O2, charge 0, SMILES O=O
- (2E)-3-(3,4-dioxocyclohexa-1,5-dien-1-yl)-2-isocyanoprop-2-enoate (MNXM1112435; metacycM:CPD-20773), C10H4NO4, charge -1, SMILES [C-]#[N+]/C(=C/C1=CC(=O)C(=O)C=C1)C(=O)[O-]
- H2O (WATER; mnx:WATER), H2O, charge 0, SMILES [H]O[H]

The same reaction in each source database:
- MetaCyc RXN-19263: (2E)-3-(4-hydroxyphenyl)-2-isocyanoprop-2-enoate + dioxygen => (2E)-3-(3,4-dioxocyclohexa-1,5-dien-1-yl)-2-isocyanoprop-2-enoate + H2O
